Target: GALK2
Organism: Homo sapiens
Identifier: Q01415
Protein name: N-acetylgalactosamine kinase

Regulation collected from pathway and interaction resources:
- AR (Androgen receptor) regulates transcription of GALK2 [HTRIdb; PMID 20610535]
- E2F4 (Transcription factor E2F4) regulates transcription of GALK2 [HTRIdb; PMID 17531812]
- FOXP3 (Forkhead box protein P3) regulates transcription of GALK2 [HTRIdb; PMID 20554955]
- TP73 (Tumor protein p73) regulates transcription of GALK2 [HTRIdb; PMID 21245298]

Intercellular roles and location: intracellular